One subsystem of Kluyveromyces_marxianus-GEM, a genome-scale metabolic model of Kluyveromyces marxianus: 1 reaction and 2 genes.

- H+ + 2 pyruvate → (S)-2-acetolactate + CO2 in the mitochondrion. pyruvate:pyruvate acetaldehydetransferase (decarboxylating); (EC 2.2.1.6), encoded by ILV6 [KLMA_30148] and ILV2 [KLMA_30105].

Genes: ILV6, ILV2

Subsystem: C5-Branched dibasic acid metabolism